L-asparagine degradation II (MetaCyc pathway; reactions matched in BKMS-react)

1. L-asparagine + 2-oxo carboxylate = 2-oxosuccinamate + proteinogenic amino acid
   enzyme: asparagine-oxo-acid transaminase (EC 2.6.1.14)
   note: natural substrates, generic, protein
   ids: MetaCyc 2.6.1.14-RXN
2. 2-oxosuccinamate + reduced two electron carrier = 2-hydroxysuccinamate + oxidized electron carrier
   enzyme: no enzyme assigned
   note: natural substrates, generic
   ids: MetaCyc RXN-6561
3. 2-oxosuccinamate + H2O = 2-oxosuccinate + NH3
   enzyme: omega-amidase (EC 3.5.1.3) [Homo sapiens NIT2; Mus musculus Nit2; Saccharomyces cerevisiae S288C NIT3; Escherichia coli K-12 yafV; Arabidopsis thaliana NLP3]
   note: natural substrates
   ids: KEGG R00348; MetaCyc RXN-6562; SABIO-RK 822; BRENDA BS189843
Gene names in square brackets are Swiss-Prot proteins with that EC number.